NOL6: innate immunity interactions
Curated in InnateDB. Organism: Homo sapiens.

RNF2 (RING1B) physically associates with NOL6 (physical association). anti bait coimmunoprecipitation, epithelial cell, prostate gland, PMID 24457600